Disease: Trehalase deficiency
KEGG disease H02090
Category: Congenital disorder of metabolism

Trehalase deficiency is a disorder characterized by abdominal pain, distention, and flatulence after trehalose ingestion. Trehalose is a disaccharide found in mushrooms, algae, and insect haemolymph. Intestinal trehalase (encoded by TREH) is a beta-galactosidase which catalyses the hydrolysis of trehalose to two glucose molecules for absorption.

[Genes]
TREH (trehalase)

[Pathways]
Starch and sucrose metabolism (hsa00500)

[Classification]
Human diseases > Congenital disorders of metabolism > Congenital disorders of carbohydrate metabolism
Human diseases in ICD-11 classification > 05 Endocrine, nutritional or metabolic diseases > Metabolic disorders > Disorders of metabolite absorption or transport > 5C61  Disorders of carbohydrate absorption or transport

[Cross-references]
ICD-11: 5C61.3
ICD-10: E74.3
OMIM: 612119

[References]
Gudmand-Hoyer E et al. Trehalase deficiency in Greenland. Scand J Gastroenterol 23:775-8 (1988) PMID:3227291
Saleheen D et al. Human knockouts and phenotypic analysis in a cohort with a high rate of consanguinity. Nature 544:235-239 (2017) doi:10.1038/nature22034
Murray IA et al. Intestinal trehalase activity in a UK population: establishing a normal range and the effect of disease. Br J Nutr 83:241-5 (2000) doi:10.1017/S0007114500000313
